MNXR155570: Diacylglycerol Kinase(C16:0,C18:1)

Reaction: Diacylglycerol(plasmodium,C16:0,C18:1) (MNXM1092765) + ATP (MNXM3) = Phosphatidic acid(plasmodium,C16:0,C18:1) (MNXM1093597) + ADP (MNXM40333)
Not balanced or not checked.

The same reaction in each source database:
- BiGG DAGK_16_0_18_1 (Diacylglycerol Kinase(C16:0,C18:1)): ADP C10H12N5O10P2 + H+ + Phosphatidic acid(plasmodium,C16:0,C18:1) = ATP C10H12N5O13P3 + Diacylglycerol(plasmodium,C16:0,C18:1)
